A mathematical model

Compartments: compartment (size 1) NCIT:C13041

Species
- T: initial 0.9; CL:0000182
- I: initial 0; NCIT:C14215; BTO:0000152
- F_1: initial 0; PR:000025848
- F_2: initial 0; PR:000024990
- N: initial 0.1; CL:0000623
- E: initial 0.2; CL:0000910
- R: initial 0; CL:0000182; NCIT:C38014
- V: initial 0.4; NCIT:C14215
- A: initial 0.1; NCIT:C62795

Reactions
1. Uninfected_Death: (nothing) => T
   rate = compartment * Function_for_Uninfected_Death(d, T)
   GO:0008219
2. Uninfected_Infection: T => I
   modifier: V (raises the rate)
   rate = compartment * Function_for_Uninfected_Infection(beta, V, T)
   GO:0046718
3. Refractory_To_Uninfected: R => T
   rate = compartment * rho * R
   EFO:0001460, NCIT:C75958
4. Uninfected_To_Refractory_IFN: T => R
   modifiers: F_1 (raises the rate), F_2 (raises the rate)
   rate = compartment * Function_for_Uninfected_To_Refractory_IFN(psi_1, T, F_1, F_2)
   NCIT:C75958, NCIT:C20493, NCIT:C38014
5. Infected_Death: I => (nothing)
   rate = compartment * delta * I
   GO:0008219
6. Infected_Killing_Immune: I => (nothing)
   modifiers: F_1 (raises the rate), F_2 (raises the rate), N (raises the rate), E (raises the rate)
   rate = compartment * Function_for_Infected_Killing_Immune(mu_1, s_1, F_1, s_2, F_2, N, mu_2, s_1_prime, s_2_prime, E, I)
   GO:0006955, GO:0001906
7. IFN_AB_Production_Infected: (nothing) => F_1
   modifier: I (raises the rate)
   rate = compartment * Function_for_IFN_AB_Production_Infected(p_1, I)
   GO:0032606
8. IFN_AB_Degradation: F_1 => (nothing)
   rate = compartment * delta_1 * F_1
9. IFN_G_Production_CTLs: (nothing) => F_2
   modifier: E (raises the rate)
   rate = compartment * Function_for_IFN_G_Production_CTLs(p_2, E)
   GO:0032609
10. IFN_G_Production_NK: (nothing) => F_2
   modifier: N (raises the rate)
   rate = compartment * Function_for_IFN_G_Production_NK(p_3, N)
   GO:0032609
11. IFN_G_Degradation: F_2 => (nothing)
   rate = compartment * delta_2 * F_2
12. NK_Cells_Proliferaton: (nothing) => N
   rate = compartment * Function_for_NK_Cells_Proliferaton(N)
   GO:0001787
13. NK_Cells_Production_IFN: (nothing) => N
   modifiers: F_1 (raises the rate), F_2 (raises the rate)
   rate = compartment * Function_for_NK_Cells_Production_IFN(q_1, F_1, q_2, F_2, N)
   GO:0032819
14. HBV_S_CTL_Proliferation: (nothing) => E
   rate = compartment * Function_for_HBV_S_CTL_Proliferation(r_e, E)
   GO:0045065
15. HBV_S_CTL_Proliferation_Antigen: (nothing) => E
   modifier: I (raises the rate)
   rate = compartment * Function_for_HBV_S_CTL_Proliferation_Antigen(alpha, I, E)
   GO:0045065
16. Infected_To_Refractory: I => R
   modifier: F_2 (raises the rate)
   rate = compartment * Function_for_Infected_To_Refractory(psi_2, I, F_2)
   NCIT:C38014, NCIT:C75958
17. Virus_Production: (nothing) => V
   modifiers: I (raises the rate), F_1 (lowers the rate), F_2 (lowers the rate)
   rate = compartment * Function_for_Virus_Production(I, p, s_3, F_1, s_4, F_2)
   GO:0046753
18. Virus_Clearance_Natural: V => (nothing)
   rate = compartment * c * V
19. Virus_Clearance_Antibodies: V + A => (nothing)
   rate = compartment * k * V * A
   NCIT:C62795, NCIT:C95533
20. Antibody_Turnover: (nothing) => A
   rate = compartment * Function_for_Antibody_Turnover(d_a, A)
   GO:0048305
21. Antibody_Production_Virus: (nothing) => A
   modifier: V (raises the rate)
   rate = compartment * Function_for_Antibody_Production_Virus(q, V)
   GO:0048305

Functions
- Function_for_Uninfected_To_Refractory_IFN(phi_1, T, F_1, F_2) = phi_1 * T * (F_1 + F_2)
- Function_for_Uninfected_Death(d, T) = d * (1 - T)
- Function_for_Uninfected_Infection(beta, V, T) = beta * V * T
- Function_for_Infected_Killing_Immune(mu_1, s_1, F_1, s_2, F_2, N, mu_2, s_1_prime, s_2_prime, E, I) = (mu_1 * (1 + s_1 * F_1 + s_2 * F_2) * N + mu_2 * (1 + s_1_prime * F_1 + s_2_prime * F_2) * E) * I
- Function_for_IFN_AB_Production_Infected(p_1, I) = p_1 * I
- Function_for_HBV_S_CTL_Proliferation_Antigen(alpha, I, E) = alpha * I * E
- Function_for_Antibody_Turnover(d_a, A) = d_a * (1 - A)
- Function_for_IFN_G_Production_CTLs(p_2, E) = p_2 * E
- Function_for_NK_Cells_Proliferaton(N) = N * (1 - N)
- Function_for_HBV_S_CTL_Proliferation(r_e, E) = r_e * E * (1 - E)
- Function_for_Antibody_Production_Virus(q, V) = q * V
- Function_for_Virus_Production(I, p, s_3, F_1, s_4, F_2) = I * p / (1 + s_3 * F_1 + s_4 * F_2)
- Function_for_NK_Cells_Production_IFN(q_1, F_1, q_2, F_2, N) = (q_1 * F_1 + q_2 * F_2) * N
- Function_for_Infected_To_Refractory(psi_2, I, F_2) = psi_2 * I * F_2
- Function_for_IFN_G_Production_NK(p_3, N) = p_3 * N

Parameters
d = 0.003; beta = 7; rho = 5; psi_1 = 14; delta = 0.56; mu_1 = 5; s_1 = 1.5; s_2 = 0.6; mu_2 = 0.14; s_1_prime = 1.9; s_2_prime = 2; psi_2 = 21
p_1 = 1; delta_1 = 4.9; p_2 = 0.5; p_3 = 3; delta_2 = 5.16; q_1 = 0.8; q_2 = 0.6; r_e = 0.5; alpha = 1; p = 20; s_3 = 1.7; s_4 = 1
c = 0.67; k = 8; d_a = 0.332; q = 5

This is FatehiChenar2018 - Mathematical model of immune response to hepatitis B (BioModels BIOMD0000000848).

Publication: PMID 29574141, doi:10.1109/ISB.2012.6314119
Annotated as: GO:0006955, NCIT:C3097

This is a mathematical model describing the dynamics of the immune response to hepatitis B, which takes into account contributions form innate and adaptive immune responses, as well as cytokines.